Overview of flavonoid biosynthesis
7-Rhamnosylated Flavonols Modulate Homeostasis of the Plant Hormone Auxin and Affect Plant Development. Benjamin M. Kuhn, et al. J Biol Chem. 2016 Mar 4;291(10):5385-5395. PMC4777868, F1

Overview of flavonoid biosynthesis. The phenylpropanoid pathway leads to the synthesis of flavonoids. These encompass a number of different compounds, not all of which are indicated in this scheme. Enzymes leading to the synthesis of flavonols (kaempferol, quercetin, isorhamnetin) are indicated. TT (transparent testa) proteins were identified based on the pale brown phenotype of seeds of corresponding mutant lines. FLS1: flavonol synthase 1, the predominant FLS protein in Arabidopsis. UGTs: UDP-dependent glycosyltransferases needed for the glycosylation of flavonols.
